Ethanol
organism not stated, Comparative Toxicogenomics Database, MeSH D000431

Ethanol results in decreased activity of protein:
- CYP2E1 (PMID 7710944)
- GRIA3 (PMID 11429388)
- L1CAM (PMID 21931691)

Ethanol affects the activity of protein:
- ADA (PMID 11583161)

Ethanol results in increased expression of protein:
- CYP2E1 (PMID 16054987)

Ethanol results in decreased expression of protein:
- LHB (PMID 7592674)

Ethanol results in decreased uptake of protein:
- TF (PMID 20133374)

Ethanol results in increased secretion of protein:
- TGFB1 (PMID 17109512)

Ethanol results in increased activity of protein:
- XDH (PMID 11173977)

Interactions in context:
- [BRCA1 protein affects the expression of ERCC6 mRNA] which affects the susceptibility to Ethanol (PMID 26629949)
- [BRCA1 protein affects the expression of OGG1 mRNA] which affects the susceptibility to Ethanol (PMID 26629949)
- CAT protein inhibits the reaction [Ethanol results in increased abundance of Reactive Oxygen Species] (PMID 17888892)
- CAT protein inhibits the reaction [Ethanol results in increased expression of GFAP protein] (PMID 17888892)
- CCK protein alternative form results in increased susceptibility to Ethanol (PMID 6281507)
- TRH protein inhibits the reaction [CCK protein alternative form results in increased susceptibility to Ethanol] (PMID 6281507)
- Ethanol inhibits the reaction [Carbachol results in increased activity of CHRM3 protein] (PMID 15255942)
- CYP2E1 protein results in increased metabolism of Ethanol (PMID 16470306, 16737972, 22960445)
- Ethanol promotes the reaction [CYP2E1 protein results in increased metabolism of Tretinoin] (PMID 16054987)
- Ethanol promotes the reaction [CYP2E1 protein results in increased metabolism of Vitamin A] (PMID 16054987)
- davunetide inhibits the reaction [Ethanol results in decreased activity of L1CAM protein] (PMID 21931691)
- PER1 protein promotes the reaction [Ethanol results in increased abundance of Triglycerides] (PMID 24144995)
- SHC1 results in increased susceptibility to Ethanol (PMID 23993977)
- TRH protein results in decreased susceptibility to Ethanol (PMID 6281507)
- [Ethanol results in increased activity of XDH protein] which results in increased abundance of Superoxides (PMID 11173977)

Effects on cell and tissue processes:
- ADIPOQ protein inhibits the reaction [Ethanol results in decreased autophagy], in Liver (PMID 24582693)
- ATG5 protein promotes the reaction [ADIPOQ protein inhibits the reaction [Ethanol results in decreased autophagy]], in Liver (PMID 24582693)
- Ethanol results in decreased autophagy, in Liver (PMID 24582693)
- Ethanol inhibits the reaction [Carbachol results in increased cell population proliferation], in Astrocytes (PMID 15255942)
- Ethanol affects central nervous system myelination, in Central Nervous System (PMID 25307574)
- Ethanol affects chemical synaptic transmission, in Central Nervous System (PMID 25307574)
- Ethanol affects gamma-aminobutyric acid signaling pathway, in Central Nervous System (PMID 25307574)
- Ethanol results in increased membrane lipid catabolic process (PMID 9928448)
- Melatonin inhibits the reaction [Ethanol results in increased membrane lipid catabolic process] (PMID 9928448)
- Ethanol affects myelination, in Schwann Cells, Cells, Cultured (PMID 23770283)
- Ethanol affects regulation of neuron death, in Central Nervous System (PMID 25307574)
- Ethanol affects regulation of NMDA receptor activity, in Central Nervous System (PMID 25307574)
- Ethanol results in increased response to oxidative stress (PMID 10787391)
- Vitamin E affects the reaction [Ethanol results in increased response to oxidative stress] (PMID 10787391)
